Phosphatidylethanolamine biosynthesis in Rickettsia africae (strain ESF-5)

Class: Phospholipid metabolism

Sub-pathway: phosphatidylethanolamine from CDP-diacylglycerol
Step 2 of 2: Phosphatidylserine decarboxylase proenzyme, gene psd (RAF_ORF0302), UniProt C3PMT8, EC 4.1.1.65
  a 1,2-diacyl-sn-glycero-3-phospho-L-serine + H(+) = a 1,2-diacyl-sn-glycero-3-phosphoethanolamine + CO2 [RHEA:20828]
  Cofactors: pyruvate
  Location: Cell membrane; Peripheral membrane protein
  Function: Catalyzes the formation of phosphatidylethanolamine (PtdEtn) from phosphatidylserine (PtdSer).
  Evidence for the pathway: by sequence model
